Mir129-2 (MGI:MGI:3618711)
GO-CAM causal activity model. Organism: Mus musculus.

Annotated activities:
- Mir129-2 acts causally upstream of or within negative regulation of gene expression [PMID 22684256]
- Mir129-2 acts causally upstream of or within long-term synaptic potentiation [PMID 25858512]
- Mir129-2 acts causally upstream of or within actin filament branching [PMID 22684256]
- Mir129-2 acts causally upstream of or within miRNA-mediated post-transcriptional gene silencing [PMID 23390134]
- Mir129-2 acts causally upstream of or within regulation of non-motile cilium assembly [PMID 22684256]
Other statements:
- Mir129-2 (located in synapse) [PMID 23390134]